MNXR152173: glycogen synthase (UDPGlc)

Reaction: UDP + Glycogen = UDP-alpha-D-glucose
Not balanced or not checked.
Compounds:
- UDP (MNXM1102128; chebi:58223), C9H11N2O12P2, charge -3, SMILES O=C1C=CN([C@@H]2O[C@H](COP(=O)([O-])OP(=O)([O-])[O-])[C@@H](O)[C@H]2O)C(=O)N1
- Glycogen (MNXM738131; keggC:C00182), C24H42O21, charge 0, SMILES OC[C@H]1O[C@H](OC[C@H]2O[C@H](O[C@H]3[C@H](O)[C@@H](O)[C@@H](O)O[C@@H]3CO)[C@H](O)[C@@H](O)[C@@H]2O[C@H]2O[C@H](CO)[C@@H](O)[C@H](O)[C@H]2O)[C@H](O)[C@@H](O)[C@@H]1O
- UDP-alpha-D-glucose (MNXM1364019; chebi:58885), C15H22N2O17P2, charge -2, SMILES O=C1C=CN([C@@H]2O[C@H](COP(=O)([O-])OP(=O)([O-])O[C@H]3O[C@H](CO)[C@@H](O)[C@H](O)[C@H]3O)[C@@H](O)[C@H]2O)C(=O)N1

The same reaction in each source database:
- ModelSEED rxn13300 (glycogen synthase (UDPGlc); GLCS2): UDP-glucose = UDP + H+ + Glycogen
- VMH HMR_9727: UDPglucose => UDP + Glycogen
